Ortholog: chondroitin sulfate proteoglycan 4
KEGG ortholog K08115
Symbol: CSPG4

## Functional classification
* KEGG Orthology (KO) > Brite Hierarchies > Protein families: signaling and cellular processes > Proteoglycans
* KEGG Orthology (KO) > Brite Hierarchies > Protein families: signaling and cellular processes > Lectins
* Proteoglycans > Cell surface proteoglycans > Others
* Lectins > C-Type lectins > Others

## Genes in model organisms
* Homo sapiens (human): CSPG4
* Mus musculus (house mouse): Cspg4, Cspg4b
* Drosophila melanogaster (fruit fly): kon
* Rattus norvegicus (rat): Cspg4b, Cspg4
* Danio rerio (zebrafish): cspg4ba, cspg4

## References
* Yang J et al. Melanoma chondroitin sulfate proteoglycan enhances FAK and ERK activation by distinct mechanisms. J Cell Biol 165:881-91 (2004) PMID:15210734
